# CCR4-NOT transcription complex subunit 2
KEGG ortholog K12605
Symbol: CNOT2, NOT2

## Pathways
- RNA degradation (map03018)

## Diseases
- Intellectual developmental disorder with speech delay and dysmorphic facies (H02700)

## Functional classification
- KEGG Orthology (KO) > Brite Hierarchies > Protein families: genetic information processing > Messenger RNA biogenesis
- Messenger RNA biogenesis > Eukaryotic type > mRNA surveillance and transport factors > mRNA cycle factors > P-body specific factors
- Messenger RNA biogenesis > Eukaryotic type > mRNA degradation factors > 3'-5' decay > Ccr4-NOT complex

## Genes in model organisms
- Homo sapiens (human): CNOT2
- Mus musculus (house mouse): Cnot2
- Drosophila melanogaster (fruit fly): CG15262, Rga
- Caenorhabditis elegans (nematode): ntl-2
- Saccharomyces cerevisiae (budding yeast): CDC36
- Arabidopsis thaliana (thale cress): AT1G07705, VIP2
- Rattus norvegicus (rat): Cnot2
- Danio rerio (zebrafish): cnot2
- Schizosaccharomyces pombe (fission yeast): not2
- Oryza sativa japonica (Japanese rice): 4330931, 4334027, 4339144

## References
- Zwartjes CG et al. Repression of promoter activity by CNOT2, a subunit of the transcription regulatory Ccr4-not complex. J Biol Chem 279:10848-54 (2004) doi:10.1074/jbc.M311747200
